Organism: Homo sapiens
Assembly: Heterodimer

Components:
RAMP2 processed chain (Receptor activity-modifying protein 2, UniProt O60895-PRO_0000030172), 1 copy
CALCRL (Calcitonin gene-related peptide type 1 receptor, UniProt Q16602), 1 copy

Ligands: Adrenomedullin (AM, ADM) (P35318, PRO_0000000963)
Reactome: R-HSA-420232
PDB structures: 3aqf
ChEMBL targets: CHEMBL2109232
Evidence: physical interaction evidence used in manual assertion (ECO:0000353); intact:EBI-9635707
References: PMID 18687416, PMID 21649645, PMID 24115156

Complex: Adrenomedullin receptor AM1 complex
Complex Portal accession: CPX-2191
Also called: AM1 complex; CALRL-RAMP2 complex; ADM1 receptor; Adrenomedullin receptor AM1; CALCRL/RAMP2

A transmembrane, G-protein-coupled signalling receptor complex that serves as the adrenomedullin (AM) receptor to control neovascularization and the stabilization of vascular integrity. AM, a polypeptide, belongs to the calcitonin family of peptides. It is produced by vascular smooth muscle cells and endothelial cells and has strong hypotensive and vasodilation activity. RAMP2 is responsible for transporting CALCRL to the plasma membrane.

Properties: Consisting of the calcitonin receptor-like receptor (CALCRL), a class B G-protein-coupled receptor, and RAMP2, a receptor activity-modifying protein. The ligand binding site resides in the dimerization-interface of the extracellular domains. MW ~80 kD buried surface: 924 A^2 Complex may also exist with CALCRL as dimer.

Gene Ontology: adrenomedullin binding (GO:1990409); adrenomedullin receptor activity (GO:0001605); adrenomedullin receptor complex (GO:1903143); adenylate cyclase-activating G-protein coupled receptor signaling pathway (GO:0007189); adrenomedullin receptor signaling pathway (GO:1990410); calcitonin gene-related polypeptide receptor activity (GO:0001635)